Mir22hg (MGI:MGI:1914348)
GO-CAM causal activity model. Organism: Mus musculus.

Annotated activities:
- Mir22hg acts causally upstream of or within response to wounding [PMID 24917243]